RARRES1
Organism: Homo sapiens
Protein name: Retinoic acid receptor responder protein 1

Receptors in cell-cell communication lists:
1. NRP2 (Neuropilin-2): listed by Cellinker (via LIANA), LIANA consensus, NicheNet v2